RHEA:14997: deoxylimonate A-ring-lactonase

Enzyme classification: EC 3.1.1.46, deoxylimonate A-ring-lactonase
Equation: deoxylimonoate + H2O = deoxylimononate D-ring-lactone + H(+)
Left side:
- deoxylimonoate: CHEBI:58024; formula C26H31O8, charge -1; SMILES CC1=C2CC(=O)O[C@@H](c3ccoc3)[C@]2(C)CC[C@@H]1[C@@]12COC(=O)C[C@@H]1OC(C)(C)[C@@H]2CC(=O)[O-]
- H2O [water]: CHEBI:15377; formula H2O, charge 0; SMILES O
Right side:
- deoxylimononate D-ring-lactone [deoxylimononate D-ring-lactone(2−)]: CHEBI:57516; formula C26H32O9, charge -2; SMILES CC1=C2CC(=O)O[C@@H](c3ccoc3)[C@]2(C)CC[C@@H]1[C@@]1(CO)[C@H](CC(=O)[O-])OC(C)(C)[C@@H]1CC(=O)[O-]
- H(+) [hydron]: CHEBI:15378; formula H, charge 1; SMILES [H+]
Reaction SMILES (left to right): [H][C@@]1(C2=COC=C2)OC(=O)C/C2=C(\C)[C@@]([H])([C@@]34COC(=O)C[C@]3([H])OC(C)(C)[C@]4([H])CC(=O)[O-])CC[C@]21C.[H]O[H]>>[H][C@]1([C@]2(CO)[C@@]([H])(CC(=O)[O-])C(C)(C)O[C@@]2([H])CC(=O)[O-])CC[C@]2(C)C(=C1C)CC(=O)O[C@H]2C1=COC=C1.[H+]
Status: approved, chemically balanced.
Gene Ontology function: GO:0047845 deoxylimonate A-ring-lactonase activity
Cross-references: MetaCyc DEOXYLIMONATE-A-RING-LACTONASE-RXN; KEGG R03803
Comment: Published in: Hasegawa, H., Bennett, R.D. and Verdon, C.P. Metabolism of limonoids via a deoxylimonoid pathway in Citrus. Phytochemistry 19 (1980) 1445–1447.
